Chitobiose
KEGG glycan G10336
Also called: Chito-oligosaccharide; (GlcNAc)2

## Properties
Mass: 424.4
Composition: (GlcNAc)2

## Reactions
Chitobiose + H2O <=> 2 N-Acetyl-D-glucosamine (R06141, EC 3.2.1.52)

## Comment
Same as: C01674

## Cross-references
CCSD
:
2302
4482
10049
10054
10811
13769
13771
16805
16927
18188
23507
23509
23511
23513
23544
26150
26151
27800
29212
29421
29574
29575
29576
29577
30359
30360
32367
33079
33861
34247
34270
34398
34405
35020
35027
35041
35086
35779
35839
35982
36296
37820
38159
38160
38161
38162
38271
38273
38274
39563
39622
41184
41683
41710
42212
42248
44405
44442
46779
46852
46853
47389
47511
47604
47801
47867
48007
48603
49378
49379
49380
49381
49716
50284
50737
50756
GlyTouCan:
G07982RO
JCGGDB:
JCGG-STR007002

## References
Yamashita K et al. Characteristics of asparagine-linked sugar chains of sphingolipid activator protein 1 purified from normal human liver and GM1 gangliosidosis (type 1) liver. Biochemistry 29:3030-9 (1990) PMID:2110822
